EGFR- and ALK-signaling pathways and their respective inhibitors
Molecular Pathology and Personalized Medicine: The Dawn of a New Era in Companion Diagnostics—Practical Considerations about Companion Diagnostics for Non-Small-Cell-Lung-Cancer. Till Plönes, et al. J Pers Med. 2016 Mar;6(1):3. PMC4810382, Figure 2

Overview of the EGFR- and ALK-signaling pathways and their respective inhibitors. Ligand binding to EGFR leads to dimerization of the receptor, resulting in phosphorylation of the tyrosine kinase domain and activation of the PIK3/AKT/mTOR or the RAS/RAF/MEK/ERK signaling pathway. This signal transduction cascade could also be activated via EML4-Alk which, in turn, may initiate the JAK/STAT pathway. The affected pathways control cell growth and play a role in cell differentiation.

Possible Homo sapiens genes, matched automatically to the figure's text: EML4, ALK, MTOR, EGFR
